MNXR110609: R06881

Reaction: bisphenol A = 5-hydroxybisphenol A
Not balanced or not checked.
Compounds:
- bisphenol A (MNXM2643; chebi:33216), C15H16O2, charge 0, SMILES CC(C)(C1=CC=C(O)C=C1)C1=CC=C(O)C=C1
- 5-hydroxybisphenol A (MNXM6925; chebi:31133), C15H16O3, charge 0, SMILES CC(C)(C1=CC=C(O)C=C1)C1=CC(O)=C(O)C=C1

The same reaction in each source database:
- KEGG R06881: Bisphenol A <=> 5-Hydroxybisphenol A
- ModelSEED rxn04690 (R06881): Bisphenol A = BPAcatechol
